Reaction: H(+) [side 1] + ADP [side 1] + 1-hexadecanoyl-sn-glycero-3-phosphate [side 2] + phosphate [side 1] = ATP [side 1] + 1-hexadecanoyl-sn-glycero-3-phosphate [side 1] + H2O [side 1]
Mass and charge balanced. Transport between compartments.
Compounds:
- H(+) (MNXM1; mnx:PROTON), H, charge 1, SMILES [H+]
- ADP (MNXM40333; chebi:456216), C10H12N5O10P2, charge -3, SMILES NC1=NC=NC2=C1N=CN2[C@@H]1O[C@H](COP(=O)([O-])OP(=O)([O-])[O-])[C@@H](O)[C@H]1O
- 1-hexadecanoyl-sn-glycero-3-phosphate (MNXM732965; chebi:57518), C19H37O7P, charge -2, SMILES CCCCCCCCCCCCCCCC(=O)OC[C@@H](O)COP(=O)([O-])[O-]
- phosphate (MNXM9; chebi:43474), HO4P, charge -2, SMILES [H]OP(=O)([O-])[O-]
- ATP (MNXM3; chebi:30616), C10H12N5O13P3, charge -4, SMILES NC1=NC=NC2=C1N=CN2[C@@H]1O[C@H](COP(=O)([O-])OP(=O)([O-])OP(=O)([O-])[O-])[C@@H](O)[C@H]1O
- H2O (WATER; mnx:WATER), H2O, charge 0, SMILES [H]O[H]

The same reaction in each source database:
- ModelSEED: H2O [inside] + ATP [inside] + 1-Palmitoylglycerol 3-phosphate [inside] = ADP [inside] + Phosphate [inside] + H+ [inside] + 1-Palmitoylglycerol 3-phosphate [outside]

Names: Mg2+-ATPase; 3.6.3.1-RXN.ce.metaexp.1-PALMITOYLGLYCEROL-3-PHOSPHATE_1-PALMITOYLGLYCEROL-3-PHOSPHATE; ATP phosphohydrolase (phospholipid-flipping); aminophospholipid-transporting ATPase; flippase; phospholipid-translocating ATPase
EC numbers: 3.6.3.1 (Transferred entry: 7.6.2.1)
Source identifiers: ModelSEED rxn18191
MetaNetX MNXR174519
